A KEGG ortholog group

## Reactions catalysed
ATP + Citrate + CoA <=> ADP + Orthophosphate + (3S)-Citryl-CoA (R01322)

## Pathways
Carbon fixation pathways in prokaryotes (map00720)
Metabolic pathways (map01100)
Microbial metabolism in diverse environments (map01120)
Carbon metabolism (map01200)

## Modules
Reductive citrate cycle (Arnon-Buchanan cycle) (M00173)

## Functional classification
Enzymes > 6. Ligases > 6.2  Forming carbon-sulfur bonds > 6.2.1  Acid-thiol ligases > 6.2.1.18  citrate---CoA ligase

This ortholog is citryl-CoA synthetase large subunit.
KEGG ortholog K15232
Symbol: ccsA
EC: 6.2.1.18

## Cross-references
GO: 0047779

## References
Aoshima M et al. A novel enzyme, citryl-CoA synthetase, catalysing the first step of the citrate cleavage reaction in Hydrogenobacter thermophilus TK-6. Mol Microbiol 52:751-61 (2004) doi:10.1111/j.1365-2958.2004.04009.x
Aoshima M et al. A novel enzyme, citryl-CoA lyase, catalysing the second step of the citrate cleavage reaction in Hydrogenobacter thermophilus TK-6. Mol Microbiol 52:763-70 (2004) doi:10.1111/j.1365-2958.2004.04010.x
